A0A2I3BRE5
Organism: Mus musculus

Receptors in cell-cell communication lists:
Mertk (Tyrosine-protein kinase Mer): listed by OmniPath ligrecextra; PMID 35711472